1-(5-isoquinolinylsulfonyl)-3-methylpiperazine
Homo sapiens, Comparative Toxicogenomics Database, MeSH C080501

Interactions in context:
- 1-(5-isoquinolinylsulfonyl)-3-methylpiperazine inhibits the reaction [sulforaphane results in increased expression of TXNRD1 mRNA] (PMID 12663510)
